A KEGG ortholog group

## Reactions catalysed
  ATP + Hydrogen selenide + H2O <=> AMP + Selenophosphoric acid + Orthophosphate (R03595)

## Pathways
  Selenocompound metabolism (map00450)
  Metabolic pathways (map01100)

## Diseases
  Ververi-Brady syndrome (H02363)

## Functional classification
  KEGG Orthology (KO) > Brite Hierarchies > Protein families: genetic information processing > Transfer RNA biogenesis
  Enzymes > 2. Transferases > 2.7  Transferring phosphorus-containing groups > 2.7.9  Phosphotransferases with paired acceptors > 2.7.9.3  this ortholog
  Transfer RNA biogenesis > Eukaryotic type > tRNA modification factors > Other tRNA modification factors
  Transfer RNA biogenesis > Prokaryotic type > tRNA modification factors > Other tRNA modification factors

Name of this ortholog: selenide, water dikinase
KEGG ortholog K01008
Symbol: selD, SEPHS
EC: 2.7.9.3

## Genes in model organisms
  Homo sapiens (human): SEPHS2, SEPHS1
  Mus musculus (house mouse): Sephs1, Sephs2
  Drosophila melanogaster (fruit fly): Sps2, Sps1
  Caenorhabditis elegans (nematode): seld-1
  Escherichia coli K-12 MG1655: selD
  Rattus norvegicus (rat): Sephs1, Sephs2
  Danio rerio (zebrafish): sephs1, sephs3
  Pseudomonas aeruginosa PAO1: selD

## Cross-references
  COG: COG0709
  GO: 0004756

## References
  Carlson BA et al. Identification and characterization of phosphoseryl-tRNA[Ser]Sec kinase. Proc Natl Acad Sci U S A 101:12848-53 (2004) doi:10.1073/pnas.0402636101
  Kim JY et al. Human selenophosphate synthetase 1 has five splice variants with unique interactions, subcellular localizations and expression patterns. Biochem Biophys Res Commun 397:53-8 (2010) doi:10.1016/j.bbrc.2010.05.055
  Leinfelder W et al. In vitro synthesis of selenocysteinyl-tRNA(UCA) from seryl-tRNA(UCA): involvement and characterization of the selD gene product. Proc Natl Acad Sci U S A 87:543-7 (1990) PMID:2405383
